Organism: Yersinia pseudotuberculosis serotype O:3 (strain YPIII)

Sub-pathway: sulfite from sulfate
Step 1 of 3: Sulfate adenylyltransferase subunit 2, gene cysD (YPK_3436), UniProt B1JJG3, EC 2.7.7.4
  sulfate + ATP + H(+) = adenosine 5'-phosphosulfate + diphosphate [RHEA:18133]
  Function: With CysN forms the ATP sulfurylase (ATPS) that catalyzes the adenylation of sulfate producing adenosine 5'-phosphosulfate (APS) and diphosphate, the first enzymatic step in sulfur assimilation pathway. APS synthesis involves the formation of a high-energy phosphoric-sulfuric acid anhydride bond driven by GTP hydrolysis by CysN coupled to ATP hydrolysis by CysD.
  Evidence for the pathway: by sequence model
Step 3 of 3: Phosphoadenosine 5'-phosphosulfate reductase, gene cysH (YPK_3440), UniProt B1JJG7, EC 1.8.4.8
  [thioredoxin]-disulfide + sulfite + adenosine 3',5'-bisphosphate + 2 H(+) = [thioredoxin]-dithiol + 3'-phosphoadenylyl sulfate [RHEA:11724]
  Location: Cytoplasm
  Evidence for the pathway: by sequence model

Sub-pathway: hydrogen sulfide from sulfite (NADPH route)
Step 1 of 1: Sulfite reductase [NADPH] hemoprotein beta-component, gene cysI (YPK_3441), UniProt B1JK04, EC 1.8.1.2
  hydrogen sulfide + 3 NADP(+) + 3 H2O = sulfite + 3 NADPH + 4 H(+) [RHEA:13801]
  Cofactors: siroheme, [4Fe-4S] cluster
  Evidence for the pathway: by sequence model

Pathway: hydrogen sulfide biosynthesis (sulfur metabolism) in Yersinia pseudotuberculosis serotype O:3 (strain YPIII).
